Reaction: nicotinamide (MNXM216) + nicotinate-adenine dinucleotide phosphate (MNXM95396) = nicotinate (MNXM274) + NADP(+) (MNXM5)
Mass and charge balanced.

The same reaction in each source database:
- KEGG: NADP+ + Nicotinate <=> Nicotinamide + Nicotinic acid adenine dinucleotide phosphate
- MetaCyc: NADP+ + nicotinate => nicotinate-adenine dinucleotide 2'-phosphate + nicotinamide
- Rhea: nicotinate + NADP(+) = NAADP(+) + nicotinamide
- SABIO-RK: NADP+ + Nicotinate = Nicotinamide + Nicotinic acid adenine dinucleotide phosphate
- ModelSEED: NADP + Niacin = Nicotinamide + NAADP

Names: NADP+:nicotinate ADP-ribosyltransferase; 2'-phospho-ADP-ribosyl cyclase/2'-phospho-cyclic-ADP-ribose transferase; NAD(+) glycohydrolase
EC numbers: 2.4.99.20 (2'-phospho-ADP-ribosyl cyclase/2'-phospho-cyclic-ADP-ribose transferase); 3.2.2.5 (NAD(+) glycohydrolase)
Source identifiers: KEGG R00119, MetaCyc RXN-13973, Rhea 38599, SABIO-RK 7319, ModelSEED rxn39259
MetaNetX MNXR106397
